A drug

Properties
  Formula: C11H13NO7S2. 2Na
  Exact mass: 380.9929
  Mol weight: 381.34

Efficacy
  Neuroprotectant, Free radical scavenger

The drug described above: Disufenton sodium (USAN/INN)
KEGG drug D03875

Comment
  Neuroprotective agent used to treat ischemic stroke

Cross-references
  CAS: 168021-79-2
  PubChem: 17397959
  LigandBox: D03875
